Brompheniramine H1 Antihistamine Smooth Muscle Relaxation Action Pathway (SMP0174898, PW176584)

Organism: Homo sapiens
Category: Metabolite Pathway / Drug Action

Description
Brompheniramine is an H1-antihistamine. H1-antihistamines interfere with the agonist action of histamine at the H1 receptor and are administered to attenuate inflammatory process in order to treat conditions such as allergic rhinitis, allergic conjunctivitis, and urticaria. H1-antihistamines act on H1 receptors in T-cells to inhibit the immune response, in blood vessels to constrict dilated blood vessels, and in smooth muscles of lungs and intestines to relax those muscles. H1-antihistamines interfere with the agonist action of histamine at the H1 receptor and are administered to attenuate inflammatory process in order to treat conditions such as allergic rhinitis, allergic conjunctivitis, and urticaria. H1-antihistamines act on H1 receptors in T-cells to inhibit the immune response, in blood vessels to constrict dilated blood vessels, and in smooth muscles of lungs and intestines to relax those muscles. Allergies causes blood vessel dilation which causes swelling (edema) and fluid leakage. Brompheniramine also inhibits the H1 histamine receptor on bronchiole smooth muscle myocytes. This normally activates the Gq signalling cascade which activates phospholipase C which catalyzes the production of Inositol 1,4,5-trisphosphate (IP3) and Diacylglycerol (DAG). Because of the inhibition, IP3 doesn't activate the release of calcium from the sarcoplasmic reticulum, and DAG doesn't activate the release of calcium into the cytosol of the endothelial cell. This causes a low concentration of calcium in the cytosol, and it, therefore, cannot bind to calmodulin.Calcium bound calmodulin is required for the activation of myosin light chain kinase. This prevents the phosphorylation of myosin light chain 3, causing an accumulation of myosin light chain 3. This causes muscle relaxation, opening up the bronchioles in the lungs, making breathing easier.

Proteins
Protein kinase C alpha type (PRKCA, P17252); Myosin light chain kinase, smooth muscle (MYLK, Q15746); Histamine H1 receptor (HRH1, P35367); Voltage-dependent P/Q-type calcium channel subunit alpha-1A (CACNA1A, O00555); Voltage-dependent L-type calcium channel subunit beta-1 (CACNB1, Q02641); Voltage-dependent calcium channel subunit alpha-2/delta-2 (CACNA2D2, Q9NY47); Inositol 1,4,5-trisphosphate receptor type 1 (ITPR1, Q14643); Myosin light chain 3 (MYL3, P08590); Calmodulin-1 (CALM1, P0DP23); Phospholipase; Calmodulin; Kinase

Genes in the diagram
GNAQ, PLCB1, PPP1CB

Compounds and other labels in the diagram
Brompheniramine; Calcium; diacylglycerol; Histamine; Inhibition; Inositol 1,4,5-trisphosphate; Magnesium; Manganese; Phosphatidylinositol 4,5-bisphosphate; Protein

References
PMID 29126136, PMID 17139284, PMID 17016423, PMID 6387510, PMID 6385987, PMID 7925473, PMID 12508121, PMID 3417683, PMID 3357795, PMID 2789520, PMID 11118617, PMID 10760467, PMID 9628581, PMID 10198165, PMID 85